Methionine Metabolism in an organism that the file does not name
Subsystem of OptFlux repository model iAK692, a genome-scale metabolic model of an organism that the file does not name. It holds 7 reactions and 8 genes.

- L-homoserine + succinyl-CoA → O-succinyl-L-homoserine + CoA in the cytosol. SP0172 (EC 2.3.1.46), encoded by unknown gene.
- L-cysteine + O-succinyl-L-homoserine → succinate + cystathionine + H+ in the cytosol. SP0173 (EC 2.5.1.48), encoded by unknown gene.
- cystathionine + H2O ⇌ NH4+ + pyruvate + L-homocysteine in the cytosol. SP0174 (EC 4.4.1.8), encoded by SPLC1_S410060.
- L-homocysteine + 5-methyl-THF → L-methionine + tetrahydrofolate + H+ in the cytosol. SP0175 (EC 2.1.1.13), encoded by SPLC1_S231030.
- ATP + L-methionine + H2O → phosphate + diphosphate + S-adenosyl-L-methionine in the cytosol. SP0176 (EC 2.5.1.6), encoded by SPLC1_S130030.
- deoxyribonucleic acid + S-adenosyl-L-methionine → S-adenosyl-L-homocysteine + DNA containing 5-methylcytosine in the cytosol. SP0681 (EC 2.1.1.37), encoded by SPLC1_S208990 or SPLC1_S411890 or SPLC1_S010970 or SPLC1_S200600. Closed in the default model.
- 5-methyltetrahydropteroyltri-L-glutamate + L-homocysteine → tetrahydropteroyltri-L-glutamate + L-methionine in the cytosol. SP0680 (EC 2.1.1.14), encoded by SPLC1_S204840. Closed in the default model.

Genes: SPLC1_S410060, SPLC1_S231030, SPLC1_S130030, SPLC1_S204840, SPLC1_S208990, SPLC1_S411890, SPLC1_S010970, SPLC1_S200600